Curated chemical-gene interactions, Comparative Toxicogenomics Database (part 12 of 14)
Organism: Mus musculus

- [the compound binds to and results in increased activity of PPARA protein] which results in decreased expression of SREK1IP1 mRNA (PMID 19710929)
- [the compound binds to and results in increased activity of PPARA protein] which results in decreased expression of STAB2 mRNA (PMID 19710929)
- [the compound binds to and results in increased activity of PPARA protein] which results in decreased expression of STAP2 mRNA (PMID 19710929)
- [the compound binds to and results in increased activity of PPARA protein] which results in decreased expression of STEAP2 mRNA (PMID 19710929)
- [the compound binds to and results in increased activity of PPARA protein] which results in decreased expression of STEAP4 mRNA (PMID 19710929)
- [the compound binds to and results in increased activity of PPARA protein] which results in decreased expression of STIMATE mRNA (PMID 19710929)
- [the compound binds to and results in increased activity of PPARA protein] which results in decreased expression of STK32C mRNA (PMID 19710929)
- [the compound binds to and results in increased activity of PPARA protein] which results in decreased expression of STXBP3 mRNA (PMID 19710929)
- [the compound binds to and results in increased activity of PPARA protein] which results in decreased expression of STXBP5 mRNA (PMID 19710929)
- [the compound binds to and results in increased activity of PPARA protein] which results in decreased expression of SUFU mRNA (PMID 19710929)
- [the compound binds to and results in increased activity of PPARA protein] which results in decreased expression of SULT1A1 mRNA (PMID 19710929)
- [the compound binds to and results in increased activity of PPARA protein] which results in decreased expression of SULT1E1 mRNA (PMID 19710929)
- [the compound binds to and results in increased activity of PPARA protein] which results in decreased expression of SUOX mRNA (PMID 19710929)
- [the compound binds to and results in increased activity of PPARA protein] which results in decreased expression of SYTL4 mRNA (PMID 19710929)
- [the compound binds to and results in increased activity of PPARA protein] which results in decreased expression of TAF11 mRNA (PMID 19710929)
- [the compound binds to and results in increased activity of PPARA protein] which results in decreased expression of TANC1 mRNA (PMID 19710929)
- [the compound binds to and results in increased activity of PPARA protein] which results in decreased expression of TAT mRNA (PMID 19710929)
- [the compound binds to and results in increased activity of PPARA protein] which results in decreased expression of TBC1D16 mRNA (PMID 19710929)
- [the compound binds to and results in increased activity of PPARA protein] which results in decreased expression of TBXAS1 mRNA (PMID 19710929)
- [the compound binds to and results in increased activity of PPARA protein] which results in decreased expression of TESK2 mRNA (PMID 19710929)
- [the compound binds to and results in increased activity of PPARA protein] which results in decreased expression of TEX9 mRNA (PMID 19710929)
- [the compound binds to and results in increased activity of PPARA protein] which results in decreased expression of TFB1M mRNA (PMID 19710929)
- [the compound binds to and results in increased activity of PPARA protein] which results in decreased expression of TFEC mRNA (PMID 19710929)
- [the compound binds to and results in increased activity of PPARA protein] which results in decreased expression of TGFBR2 mRNA (PMID 19710929)
- [the compound binds to and results in increased activity of PPARA protein] which results in decreased expression of TLR2 mRNA (PMID 19710929)
- [the compound binds to and results in increased activity of PPARA protein] which results in decreased expression of TM2D2 mRNA (PMID 19710929)
- [the compound binds to and results in increased activity of PPARA protein] which results in decreased expression of TMED1 mRNA (PMID 19710929)
- [the compound binds to and results in increased activity of PPARA protein] which results in decreased expression of TMED3 mRNA (PMID 19710929)
- [the compound binds to and results in increased activity of PPARA protein] which results in decreased expression of TMEM107 mRNA (PMID 19710929)
- [the compound binds to and results in increased activity of PPARA protein] which results in decreased expression of TMEM117 mRNA (PMID 19710929)
- [the compound binds to and results in increased activity of PPARA protein] which results in decreased expression of TMEM139 mRNA (PMID 19710929)
- [the compound binds to and results in increased activity of PPARA protein] which results in decreased expression of TMEM14A mRNA (PMID 19710929)
- [the compound binds to and results in increased activity of PPARA protein] which results in decreased expression of TMEM175 mRNA (PMID 19710929)
- [the compound binds to and results in increased activity of PPARA protein] which results in decreased expression of TMEM19 mRNA (PMID 19710929)
- [the compound binds to and results in increased activity of PPARA protein] which results in decreased expression of TMEM30B mRNA (PMID 19710929)
- [the compound binds to and results in increased activity of PPARA protein] which results in decreased expression of TMEM39A mRNA (PMID 19710929)
- [the compound binds to and results in increased activity of PPARA protein] which results in decreased expression of TMEM61 mRNA (PMID 19710929)
- [the compound binds to and results in increased activity of PPARA protein] which results in decreased expression of TMEM71 mRNA (PMID 19710929)
- [the compound binds to and results in increased activity of PPARA protein] which results in decreased expression of TMEM79 mRNA (PMID 19710929)
- [the compound binds to and results in increased activity of PPARA protein] which results in decreased expression of TMPRSS2 mRNA (PMID 19710929)
- [the compound binds to and results in increased activity of PPARA protein] which results in decreased expression of TMPRSS4 mRNA (PMID 19710929)
- [the compound binds to and results in increased activity of PPARA protein] which results in decreased expression of TMT1A mRNA (PMID 19710929)
- [the compound binds to and results in increased activity of PPARA protein] which results in decreased expression of TNFAIP8 mRNA (PMID 19710929)
- [the compound binds to and results in increased activity of PPARA protein] which results in decreased expression of TNNI3K mRNA (PMID 19710929)
- [the compound binds to and results in increased activity of PPARA protein] which results in decreased expression of TPSG1 mRNA (PMID 19710929)
- [the compound binds to and results in increased activity of PPARA protein] which results in decreased expression of TPST1 mRNA (PMID 19710929)
- [the compound binds to and results in increased activity of PPARA protein] which results in decreased expression of TRAF5 mRNA (PMID 19710929)
- [the compound binds to and results in increased activity of PPARA protein] which results in decreased expression of TRIM24 mRNA (PMID 19710929)
- [the compound binds to and results in increased activity of PPARA protein] which results in decreased expression of TRP53INP1 mRNA (PMID 19710929)
- [the compound binds to and results in increased activity of PPARA protein] which results in decreased expression of TSPAN13 mRNA (PMID 19710929)
- [the compound binds to and results in increased activity of PPARA protein] which results in decreased expression of TSSK2 mRNA (PMID 19710929)
- [the compound binds to and results in increased activity of PPARA protein] which results in decreased expression of TTC36 mRNA (PMID 19710929)
- [the compound binds to and results in increased activity of PPARA protein] which results in decreased expression of TUBD1 mRNA (PMID 19710929)
- [the compound binds to and results in increased activity of PPARA protein] which results in decreased expression of TXNDC16 mRNA (PMID 19710929)
- [the compound binds to and results in increased activity of PPARA protein] which results in decreased expression of UBE2L6 mRNA (PMID 19710929)
- [the compound binds to and results in increased activity of PPARA protein] which results in decreased expression of UGP2 mRNA (PMID 19710929)
- [the compound binds to and results in increased activity of PPARA protein] which results in decreased expression of UPB1 mRNA (PMID 19710929)
- [the compound binds to and results in increased activity of PPARA protein] which results in decreased expression of USP2 mRNA (PMID 19710929)
- [the compound binds to and results in increased activity of PPARA protein] which results in decreased expression of USP3 mRNA (PMID 19710929)
- [the compound binds to and results in increased activity of PPARA protein] which results in decreased expression of USP43 mRNA (PMID 19710929)
- [the compound binds to and results in increased activity of PPARA protein] which results in decreased expression of VAMP3 mRNA (PMID 19710929)
- [the compound binds to and results in increased activity of PPARA protein] which results in decreased expression of VCAM1 mRNA (PMID 19710929)
- [the compound binds to and results in increased activity of PPARA protein] which results in decreased expression of VGLL4 mRNA (PMID 19710929)
- [the compound binds to and results in increased activity of PPARA protein] which results in decreased expression of VILL mRNA (PMID 19710929)
- [the compound binds to and results in increased activity of PPARA protein] which results in decreased expression of VRK2 mRNA (PMID 19710929)
- [the compound binds to and results in increased activity of PPARA protein] which results in decreased expression of VTCN1 mRNA (PMID 19710929)
- [the compound binds to and results in increased activity of PPARA protein] which results in decreased expression of WASF1 mRNA (PMID 19710929)
- [the compound binds to and results in increased activity of PPARA protein] which results in decreased expression of WBP1 mRNA (PMID 19710929)
- [the compound binds to and results in increased activity of PPARA protein] which results in decreased expression of WDR64 mRNA (PMID 19710929)
- [the compound binds to and results in increased activity of PPARA protein] which results in decreased expression of WWC1 mRNA (PMID 19710929)
- [the compound binds to and results in increased activity of PPARA protein] which results in decreased expression of YOD1 mRNA (PMID 19710929)
- [the compound binds to and results in increased activity of PPARA protein] which results in decreased expression of ZBTB2 mRNA (PMID 19710929)
- [the compound binds to and results in increased activity of PPARA protein] which results in decreased expression of ZBTB4 mRNA (PMID 19710929)
- [the compound binds to and results in increased activity of PPARA protein] which results in decreased expression of ZC2HC1B mRNA (PMID 19710929)
- [the compound binds to and results in increased activity of PPARA protein] which results in decreased expression of ZC3H12A mRNA (PMID 19710929)
- [the compound binds to and results in increased activity of PPARA protein] which results in decreased expression of ZDHHC19 mRNA (PMID 19710929)
- [the compound binds to and results in increased activity of PPARA protein] which results in decreased expression of ZFP275 mRNA (PMID 19710929)
- [the compound binds to and results in increased activity of PPARA protein] which results in decreased expression of ZFP334 mRNA (PMID 19710929)
- [the compound binds to and results in increased activity of PPARA protein] which results in decreased expression of ZFP36L1 mRNA (PMID 19710929)
- [the compound binds to and results in increased activity of PPARA protein] which results in decreased expression of ZFP536 mRNA (PMID 19710929)
- [the compound binds to and results in increased activity of PPARA protein] which results in decreased expression of ZFP551 mRNA (PMID 19710929)
- [the compound binds to and results in increased activity of PPARA protein] which results in decreased expression of ZFP709 mRNA (PMID 19710929)
- [the compound binds to and results in increased activity of PPARA protein] which results in decreased expression of ZFP771 mRNA (PMID 19710929)
- [the compound binds to and results in increased activity of PPARA protein] which results in decreased expression of ZFP775 mRNA (PMID 19710929)
- [the compound binds to and results in increased activity of PPARA protein] which results in decreased expression of ZFP9 mRNA (PMID 19710929)
- [the compound binds to and results in increased activity of PPARA protein] which results in decreased expression of ZFYVE21 mRNA (PMID 19710929)
- [the compound binds to and results in increased activity of PPARA protein] which results in decreased expression of ZHX1 mRNA (PMID 19710929)
- [the compound binds to and results in increased activity of PPARA protein] which results in decreased expression of ZMAT1 mRNA (PMID 19710929)
- [the compound binds to and results in increased activity of PPARA protein] which results in decreased expression of ZSCAN21 mRNA (PMID 19710929)
- [the compound binds to and results in increased activity of PPARA protein] which results in increased expression of PPARGC1B mRNA (PMID 19710929)
- [the compound binds to and results in increased activity of PPARA protein] which results in increased expression of PPCS mRNA (PMID 19710929)
- [the compound binds to and results in increased activity of PPARA protein] which results in increased expression of PPP2R2D mRNA (PMID 19710929)
- [the compound binds to and results in increased activity of PPARA protein] which results in increased expression of PPP2R5C mRNA (PMID 19710929)
- [the compound binds to and results in increased activity of PPARA protein] which results in increased expression of PRDM8 mRNA (PMID 19710929)
- [the compound binds to and results in increased activity of PPARA protein] which results in increased expression of PRLR mRNA (PMID 19710929)
- [the compound binds to and results in increased activity of PPARA protein] which results in increased expression of PRR15 mRNA (PMID 19710929)
- [the compound binds to and results in increased activity of PPARA protein] which results in increased expression of PRRG4 mRNA (PMID 19710929)
- [the compound binds to and results in increased activity of PPARA protein] which results in increased expression of PRRT1 mRNA (PMID 19710929)
- [the compound binds to and results in increased activity of PPARA protein] which results in increased expression of PRUNE1 mRNA (PMID 19710929)
- [the compound binds to and results in increased activity of PPARA protein] which results in increased expression of PSMF1 mRNA (PMID 19710929)
- [the compound binds to and results in increased activity of PPARA protein] which results in increased expression of PTGES mRNA (PMID 19710929)
- [the compound binds to and results in increased activity of PPARA protein] which results in increased expression of PTP4A3 mRNA (PMID 19710929)
- [the compound binds to and results in increased activity of PPARA protein] which results in increased expression of PTPN14 mRNA (PMID 19710929)
- [the compound binds to and results in increased activity of PPARA protein] which results in increased expression of PTPN1 mRNA (PMID 19710929)
- [the compound binds to and results in increased activity of PPARA protein] which results in increased expression of PUS1 mRNA (PMID 19710929)
- [the compound binds to and results in increased activity of PPARA protein] which results in increased expression of PUS3 mRNA (PMID 19710929)
- [the compound binds to and results in increased activity of PPARA protein] which results in increased expression of PUS7L mRNA (PMID 19710929)
- [the compound binds to and results in increased activity of PPARA protein] which results in increased expression of PWP2 mRNA (PMID 19710929)
- [the compound binds to and results in increased activity of PPARA protein] which results in increased expression of PXMP4 mRNA (PMID 19710929)
- [the compound binds to and results in increased activity of PPARA protein] which results in increased expression of QPCT mRNA (PMID 19710929)
- [the compound binds to and results in increased activity of PPARA protein] which results in increased expression of QSER1 mRNA (PMID 19710929)
- [the compound binds to and results in increased activity of PPARA protein] which results in increased expression of QTRT2 mRNA (PMID 19710929)
- [the compound binds to and results in increased activity of PPARA protein] which results in increased expression of RAB30 mRNA (PMID 19710929)
- [the compound binds to and results in increased activity of PPARA protein] which results in increased expression of RAB5C mRNA (PMID 19710929)
- [the compound binds to and results in increased activity of PPARA protein] which results in increased expression of RAB9 mRNA (PMID 19710929)
- [the compound binds to and results in increased activity of PPARA protein] which results in increased expression of RAD54B mRNA (PMID 19710929)
- [the compound binds to and results in increased activity of PPARA protein] which results in increased expression of RALY mRNA (PMID 19710929)
- [the compound binds to and results in increased activity of PPARA protein] which results in increased expression of RAP2A mRNA (PMID 19710929)
- [the compound binds to and results in increased activity of PPARA protein] which results in increased expression of RASAL2 mRNA (PMID 19710929)
- [the compound binds to and results in increased activity of PPARA protein] which results in increased expression of RBM12 mRNA (PMID 19710929)
- [the compound binds to and results in increased activity of PPARA protein] which results in increased expression of RCBTB1 mRNA (PMID 19710929)
- [the compound binds to and results in increased activity of PPARA protein] which results in increased expression of RCBTB2 mRNA (PMID 19710929)
- [the compound binds to and results in increased activity of PPARA protein] which results in increased expression of RCC2 mRNA (PMID 19710929)
- [the compound binds to and results in increased activity of PPARA protein] which results in increased expression of RDH13 mRNA (PMID 19710929)
- [the compound binds to and results in increased activity of PPARA protein] which results in increased expression of RELB mRNA (PMID 19710929)
- [the compound binds to and results in increased activity of PPARA protein] which results in increased expression of RIN2 mRNA (PMID 19710929)
- [the compound binds to and results in increased activity of PPARA protein] which results in increased expression of RIPK2 mRNA (PMID 19710929)
- [the compound binds to and results in increased activity of PPARA protein] which results in increased expression of RIPPLY2 mRNA (PMID 19710929)
- [the compound binds to and results in increased activity of PPARA protein] which results in increased expression of RNF111 mRNA (PMID 19710929)
- [the compound binds to and results in increased activity of PPARA protein] which results in increased expression of RNF166 mRNA (PMID 19710929)
- [the compound binds to and results in increased activity of PPARA protein] which results in increased expression of RNF186 mRNA (PMID 19710929)
- [the compound binds to and results in increased activity of PPARA protein] which results in increased expression of RNF216 mRNA (PMID 19710929)
- [the compound binds to and results in increased activity of PPARA protein] which results in increased expression of RNF220 mRNA (PMID 19710929)
- [the compound binds to and results in increased activity of PPARA protein] which results in increased expression of RNF44 mRNA (PMID 19710929)
- [the compound binds to and results in increased activity of PPARA protein] which results in increased expression of RPIA mRNA (PMID 19710929)
- [the compound binds to and results in increased activity of PPARA protein] which results in increased expression of RPS6KA1 mRNA (PMID 19710929)
- [the compound binds to and results in increased activity of PPARA protein] which results in increased expression of RRP12 mRNA (PMID 19710929)
- [the compound binds to and results in increased activity of PPARA protein] which results in increased expression of RRP1B mRNA (PMID 19710929)
- [the compound binds to and results in increased activity of PPARA protein] which results in increased expression of RSF1 mRNA (PMID 19710929)
- [the compound binds to and results in increased activity of PPARA protein] which results in increased expression of RTP4 mRNA (PMID 19710929)
- [the compound binds to and results in increased activity of PPARA protein] which results in increased expression of RUNX1T1 mRNA (PMID 19710929)
- [the compound binds to and results in increased activity of PPARA protein] which results in increased expression of RUVBL2 mRNA (PMID 19710929)
- [the compound binds to and results in increased activity of PPARA protein] which results in increased expression of SAR1B mRNA (PMID 19710929)
- [the compound binds to and results in increased activity of PPARA protein] which results in increased expression of SCCPDH mRNA (PMID 19710929)
- [the compound binds to and results in increased activity of PPARA protein] which results in increased expression of SCD1 mRNA (PMID 19710929)
- [the compound binds to and results in increased activity of PPARA protein] which results in increased expression of SDCCAG8 mRNA (PMID 19710929)
- [the compound binds to and results in increased activity of PPARA protein] which results in increased expression of SEC24A mRNA (PMID 19710929)
- [the compound binds to and results in increased activity of PPARA protein] which results in increased expression of SERAC1 mRNA (PMID 19710929)
- [the compound binds to and results in increased activity of PPARA protein] which results in increased expression of SERPINE1 mRNA (PMID 19710929)
- [the compound binds to and results in increased activity of PPARA protein] which results in increased expression of SF3B3 mRNA (PMID 19710929)
- [the compound binds to and results in increased activity of PPARA protein] which results in increased expression of SGMS1 mRNA (PMID 19710929)
- [the compound binds to and results in increased activity of PPARA protein] which results in increased expression of SGMS2 mRNA (PMID 19710929)
- [the compound binds to and results in increased activity of PPARA protein] which results in increased expression of SGSM2 mRNA (PMID 19710929)
- [the compound binds to and results in increased activity of PPARA protein] which results in increased expression of SIPA1L3 mRNA (PMID 19710929)
- [the compound binds to and results in increased activity of PPARA protein] which results in increased expression of SLC12A2 mRNA (PMID 19710929)
- [the compound binds to and results in increased activity of PPARA protein] which results in increased expression of SLC16A13 mRNA (PMID 18489776)
- [the compound binds to and results in increased activity of PPARA protein] which results in increased expression of SLC16A1 mRNA (PMID 19710929)
- [the compound binds to and results in increased activity of PPARA protein] which results in increased expression of SLC16A6 mRNA (PMID 19710929)
- [the compound binds to and results in increased activity of PPARA protein] which results in increased expression of SLC17A6 mRNA (PMID 19710929)
- [the compound binds to and results in increased activity of PPARA protein] which results in increased expression of SLC22A3 mRNA (PMID 18489776)
- [the compound binds to and results in increased activity of PPARA protein] which results in increased expression of SLC22A5 mRNA (PMID 18489776)
- [the compound binds to and results in increased activity of PPARA protein] which results in increased expression of SLC25A20 mRNA (PMID 18489776)
- [the compound binds to and results in increased activity of PPARA protein] which results in increased expression of SLC25A22 mRNA (PMID 19710929)
- [the compound binds to and results in increased activity of PPARA protein] which results in increased expression of SLC25A30 mRNA (PMID 18489776)
- [the compound binds to and results in increased activity of PPARA protein] which results in increased expression of SLC25A46 mRNA (PMID 19710929)
- [the compound binds to and results in increased activity of PPARA protein] which results in increased expression of SLC25A4 mRNA (PMID 18489776)
- [the compound binds to and results in increased activity of PPARA protein] which results in increased expression of SLC27A2 mRNA (PMID 18489776)
- [the compound binds to and results in increased activity of PPARA protein] which results in increased expression of SLC27A4 mRNA (PMID 18489776)
- [the compound binds to and results in increased activity of PPARA protein] which results in increased expression of SLC39A6 mRNA (PMID 19710929)
- [the compound binds to and results in increased activity of PPARA protein] which results in increased expression of SLC47A1 mRNA (PMID 19710929)
- [the compound binds to and results in increased activity of PPARA protein] which results in increased expression of SLC5A6 mRNA (PMID 19710929)
- [the compound binds to and results in increased activity of PPARA protein] which results in increased expression of SLCO2B1 mRNA (PMID 19710929)
- [the compound binds to and results in increased activity of PPARA protein] which results in increased expression of SLFNL1 mRNA (PMID 19710929)
- [the compound binds to and results in increased activity of PPARA protein] which results in increased expression of SMAGP mRNA (PMID 19710929)
- [the compound binds to and results in increased activity of PPARA protein] which results in increased expression of SMAP2 mRNA (PMID 19710929)
- [the compound binds to and results in increased activity of PPARA protein] which results in increased expression of SMARCD3 mRNA (PMID 19710929)
- [the compound binds to and results in increased activity of PPARA protein] which results in increased expression of SMOX mRNA (PMID 19710929)
- [the compound binds to and results in increased activity of PPARA protein] which results in increased expression of SMYD3 mRNA (PMID 19710929)
- [the compound binds to and results in increased activity of PPARA protein] which results in increased expression of SNAPC1 mRNA (PMID 19710929)
- [the compound binds to and results in increased activity of PPARA protein] which results in increased expression of SNX8 mRNA (PMID 19710929)
- [the compound binds to and results in increased activity of PPARA protein] which results in increased expression of SNX9 mRNA (PMID 19710929)
- [the compound binds to and results in increased activity of PPARA protein] which results in increased expression of SOCS7 mRNA (PMID 19710929)
- [the compound binds to and results in increased activity of PPARA protein] which results in increased expression of SORBS3 mRNA (PMID 19710929)
- [the compound binds to and results in increased activity of PPARA protein] which results in increased expression of SOX9 mRNA (PMID 19710929)
- [the compound binds to and results in increased activity of PPARA protein] which results in increased expression of SP8 mRNA (PMID 19710929)
- [the compound binds to and results in increased activity of PPARA protein] which results in increased expression of SPATA19 mRNA (PMID 19710929)
- [the compound binds to and results in increased activity of PPARA protein] which results in increased expression of SPECC1L mRNA (PMID 19710929)
- [the compound binds to and results in increased activity of PPARA protein] which results in increased expression of SPHK1 mRNA (PMID 19710929)
- [the compound binds to and results in increased activity of PPARA protein] which results in increased expression of SPIN4 mRNA (PMID 19710929)
- [the compound binds to and results in increased activity of PPARA protein] which results in increased expression of SPIRE1 mRNA (PMID 19710929)
- [the compound binds to and results in increased activity of PPARA protein] which results in increased expression of SPPL3 mRNA (PMID 19710929)
- [the compound binds to and results in increased activity of PPARA protein] which results in increased expression of SREBF1 mRNA (PMID 19710929)
- [the compound binds to and results in increased activity of PPARA protein] which results in increased expression of ST14 mRNA (PMID 19710929)
- [the compound binds to and results in increased activity of PPARA protein] which results in increased expression of ST3GAL5 mRNA (PMID 19710929)
- [the compound binds to and results in increased activity of PPARA protein] which results in increased expression of STAM mRNA (PMID 19710929)
- [the compound binds to and results in increased activity of PPARA protein] which results in increased expression of STAT1 mRNA (PMID 19710929)
- [the compound binds to and results in increased activity of PPARA protein] which results in increased expression of STIL mRNA (PMID 19710929)
- [the compound binds to and results in increased activity of PPARA protein] which results in increased expression of STK16 mRNA (PMID 19710929)
- [the compound binds to and results in increased activity of PPARA protein] which results in increased expression of STOX2 mRNA (PMID 19710929)
- [the compound binds to and results in increased activity of PPARA protein] which results in increased expression of STRADA mRNA (PMID 19710929)
- [the compound binds to and results in increased activity of PPARA protein] which results in increased expression of SUCLG1 mRNA (PMID 19710929)
- [the compound binds to and results in increased activity of PPARA protein] which results in increased expression of SULF1 mRNA (PMID 19710929)
- [the compound binds to and results in increased activity of PPARA protein] which results in increased expression of SULF2 mRNA (PMID 19710929)
- [the compound binds to and results in increased activity of PPARA protein] which results in increased expression of SUPT3H mRNA (PMID 19710929)
- [the compound binds to and results in increased activity of PPARA protein] which results in increased expression of SUSD1 mRNA (PMID 19710929)

Compound: pirinixic acid (MeSH C006253)
